# ankyrin repeat and SOCS box protein 14
KEGG ortholog K10336
Symbol: ASB14

[Genes in model organisms]
- Homo sapiens (human): ASB14
- Mus musculus (house mouse): Asb14
- Rattus norvegicus (rat): Asb14
